Reaction: H2O + 2-Aminobenzoyl-KNRSSKQ-N-(2,4-dinitrophenyl)ethylenediamine <-> SSKQ-N-(2,4-dinitrophenyl)ethylenediamine + 2-Aminobenzoyl-KNR (SABIO-RK)

Homo sapiens: Serine endopeptidases (EC 3.4.21), KLK6 (Q92876). Source: Substrate specificity of human kallikrein 6: salt and glycosaminoglycan activation effects (PMID 16321973).
  H2O + 2-Aminobenzoyl-KNRSSKQ-N-(2,4-dinitrophenyl)ethylenediamine => SSKQ-N-(2,4-dinitrophenyl)ethylenediamine + 2-Aminobenzoyl-KNR; recombinant; pH 7.5, 37 °C; Km(2-Aminobenzoyl-KNRSSKQ-N-(2,4-dinitrophenyl)ethylenediamine) 6.4e-06 M, kcat 3.9 s^-1, concentration(unknown compound) 7.5e-09 to 1.5e-08 M, concentration(2-Aminobenzoyl-KNRSSKQ-N-(2,4-dinitrophenyl)ethylenediamine) 1e-07 to 1e-05 M, kcat/Km(2-Aminobenzoyl-KNRSSKQ-N-(2,4-dinitrophenyl)ethylenediamine) 6.09e+05 M^-1 s^-1
  H2O + 2-Aminobenzoyl-KNRSSKQ-N-(2,4-dinitrophenyl)ethylenediamine => SSKQ-N-(2,4-dinitrophenyl)ethylenediamine + 2-Aminobenzoyl-KNR; recombinant; pH 9, 37 °C; concentration(unknown compound) 7.5e-09 to 1.5e-08 M, concentration(2-Aminobenzoyl-KNRSSKQ-N-(2,4-dinitrophenyl)ethylenediamine) 1e-07 to 1e-05 M, Km(2-Aminobenzoyl-KNRSSKQ-N-(2,4-dinitrophenyl)ethylenediamine) 1.3e-06 M, kcat/Km(2-Aminobenzoyl-KNRSSKQ-N-(2,4-dinitrophenyl)ethylenediamine) 3.08e+05 M^-1 s^-1, kcat 0.4 s^-1